Type: protein
Organism: Homo sapiens

Targets:
[this protein] up-regulates the activity of RAP1A by binding. PMID 26483383
[this protein] up-regulates the activity of RAP1B by binding. PMID 26483383
[this protein] up-regulates the activity of CDC42 as a guanine nucleotide exchange factor. PMID 18976935

Regulator: DEF6
Identifier: Q9H4E7
Protein name: Differentially expressed in FDCP 6 homolog